Relations of Homo sapiens PBLD in Comparative Toxicogenomics Database, through Pathway Commons
Gene-to-gene relations here were derived automatically, often by joining two papers through a shared chemical. They need not mean that one gene acts on the other.

PBLD has its expression controlled by NOG [PMID 27188386]; PIK3CA [PMID 20453058].
PBLD is affected by 17beta-estradiol [PMID 20106945]; 2,3,7,8-tetrachlorodibenzodioxine [PMID 20106945, 22298810]; Arsenic [PMID 25304211]; BKM120 [PMID 36139627]; O-methyleugenol [PMID 32234424]; aflatoxin B1 [PMID 19770486, 20106945, 22100608, 27153756]; atrazine [PMID 22378314]; benzo[a]pyrene [PMID 19770486, 32234424]; bisphenol A [PMID 20170705, 25181051]; clothianidin [PMID 31626844]; copper(II) sulfate [PMID 19549813]; cyclosporin A [PMID 20106945, 27989131]; dicrotophos [PMID 28302478]; dorsomorphin [PMID 27188386]; ethyl methanesulfonate [PMID 23649840]; folic acid [PMID 21867686]; formaldehyde [PMID 23649840]; hydrogen peroxide [PMID 18951874, 20044591]; methyl methanesulfonate [PMID 23649840]; methylarsonous acid [PMID 23487506]; methylmercury chloride [PMID 28001369]; perfluorohexanesulfonic acid [PMID 25812627]; perfluorononanoic acid [PMID 32588087]; perfluorooctane-1-sulfonic acid [PMID 19162173, 25812627]; silicon dioxide [PMID 25895662].
PBLD is affected by sotorasib [PMID 36139627]; sunitinib [PMID 31533062]; trametinib [PMID 36139627]; urethane [PMID 28818685]; valproic acid [PMID 17292431, 23179753, 24383497, 24935251, 25979313, 26272509 and 3 more]; zoledronic acid [PMID 24714768].